Transferred to 4.2.3.15
EC 4.1.99.9
Class: Lyases > Carbon-carbon lyases > Other carbon-carbon lyases

Comment
* Transferred entry: myrcene synthase. Now EC 4.2.3.15, myrcene synthase

History
* EC 4.1.99.9 created 2000, deleted 2000
